Organism: Homo sapiens
Source: PhosphoSitePlus regulatory sites

Modified sites with a known effect (2):
- Y779 phosphorylation: ADCLDGLyALMSRCW | domain PK_Tyr_Ser-Thr | process: apoptosis, inhibited; transcription, induced | PMID 33786587
- Y821 phosphorylation: QEPDEILyVNMDEGG | function: molecular association, regulation; phosphorylation | process: carcinogenesis, induced; cell growth, induced; signaling pathway regulation | protein binding: GRB2 (induced); PLCG1 (induced); PIK3R2 (induced); PIK3R1 (induced) | note: induces phosphorylation and increases levels of c-Abl, regulates c-Abl signaling | PMID 32439698; 9178760

Protein: AXL (AXL receptor tyrosine kinase)
Protein type: EC 2.7.10.1; KINASE; Kinase, protein; Membrane protein, integral; Oncoprotein; Protein kinase, TK; Protein kinase, tyrosine (receptor)
UniProt: P30530
